Boric Acids
Rattus norvegicus, Comparative Toxicogenomics Database, MeSH D001888

Boric Acids analog results in decreased activity of protein:
- Ggt1 (PMID 6149445)
